A KEGG ortholog group

Functional classification:
KEGG Orthology (KO) > Brite Hierarchies > Protein families: genetic information processing > Ubiquitin system
Ubiquitin system > Ubiquitin ligases (E3) > Multi subunit Ring-finger type E3 > Multi subunit type E3 associated proteins

This ortholog is cullin-associated NEDD8-dissociated protein 2.
KEGG ortholog K24172
Symbol: CAND2, TIP120B

Genes in model organisms:
Homo sapiens (human): CAND2
Mus musculus (house mouse): Cand2
Rattus norvegicus (rat): Cand2
Danio rerio (zebrafish): cand2

References:
Aoki T et al. TIP120B: a novel TIP120-family protein that is expressed specifically in muscle tissues. Biochem Biophys Res Commun 261:911-6 (1999) doi:10.1006/bbrc.1999.1147
Shiraishi S et al. TBP-interacting protein 120B (TIP120B)/cullin-associated and neddylation-dissociated 2 (CAND2) inhibits SCF-dependent ubiquitination of myogenin and accelerates myogenic differentiation. J Biol Chem 282:9017-28 (2007) doi:10.1074/jbc.M611513200
